Pathway figure: Metabolism-Based Gene Differences in Neurons Expressing Hyperphosphorylated AT8− Positive (AT8+) Tau in Alzheimer’s Disease
Paper: Metabolism-Based Gene Differences in Neurons Expressing Hyperphosphorylated AT8− Positive (AT8+) Tau in Alzheimer’s Disease. Audra York, et al. ASN Neuro. 2021 Jan-Dec;13:17590914211019443. PMC8207264, F6
Automatic matches of the figure's words to Homo sapiens gene names (unchecked): SOD2, CIT, GAMT, GATM, ASL, OTC, MTRR, MTHFR, HLA-DRB1

Caption: Representative Metabolic Pathway Interactions for Proteins Involved With Arginine, Ornithine, Methionine and Redox-Based Metabolic Pathways. Dashed box—Proteins affected in AT8+ neurons compared to non-AT8+/NeuN+ neurons. Dashed Line—RSAD1 activity in this pathway is based on its currently known cell-based effects and is estimated here.
